Reaction: Isopentenyl diphosphate + Geranylgeranyl diphosphate <-> Diphosphate + Polyprenyl diphosphate (SABIO-RK)

Lactobacillus plantarum: ditrans,polycis-undecaprenyl-diphosphate synthase [(2E,6E)-farnesyl-diphosphate specific] (EC 2.5.1.31), uppS (Q88VJ8). Source: Substrate specificity of undecaprenyl pyrophosphate synthetase from Lactobacillus plantarum (PMID 728420).
  - Geranylgeranyl diphosphate + Isopentenyl diphosphate => Polyprenyl diphosphate + Diphosphate; rate law Michaelis-Menten; pH 7.5, 35 °C; concentration(Isopentenyl diphosphate) 6e-05 M, Km(Geranylgeranyl diphosphate) 3.7e-05 M, Vmax 0.007867 katal l^-1